hsa-miR-4440
Homo sapiens, miRTarBase

Content: experimentally tested microRNA to target interactions; genes are those of the organism named

Weak evidence from PAR-CLIP, PMID 20371350 (1):
- PTBP1 (polypyrimidine tract binding protein 1)

Weak evidence from PAR-CLIP, PMID 21572407 (1):
NR6A1

Weak evidence from PAR-CLIP, PMID 22012620 (1):
PHF7

Weak evidence from PAR-CLIP, PMID 23446348 (1):
- DDX3X (DEAD-box helicase 3 X-linked)

Weak evidence from PAR-CLIP, PMID 26701625 (2):
KMT2B AKT1S1
